# CadR-PbrR regulon

Organism: Azorhizobium caulinodans ORS 571
Source: RegPrecise 3
Regulator type: Transcription factor
Regulation mode: activator
Size: 1 genes in 1 operons
Method: comparative genomics reconstruction; positions are relative to the first gene's start codon

Regulated operons:
Operon cadA
  Site: CTCCTCTAGTGACTAGAGGAC at -55 (score 6.4)
  cadA (AZC_1456): Lead, cadmium, zinc and mercury transporting ATPase (EC 3.6.3.3)

Biological process: Lead resistance; Cadmium resistance
Effector: Lead ion, (Pb2+); Cadmium, ion (Cd2+)
Regulator family: MerR
Regulator locus tag: AZC_1457
Regulog: CadR-PbrR - Rhizobiales
